Schematic diagram of the fatty acid biosynthetic pathway leading to the production of EPA
Identification and characterization of new Δ-17 fatty acid desaturases. Zhixiong Xue, et al. Appl Microbiol Biotechnol. 2013 Mar;97(5):1973-1985. PMC3570762, F1

Schematic diagram of the fatty acid biosynthetic pathway leading to the production of EPA. ALA α-linolenic acid, EDA eicosadienoic acid, GLA γ-linolenic acid, STA stearidonic acid, ETrA eicosatrienoic acid, DGLA dihomo-γ-linolenic acid, ETA eicosatetraenoic acid, ARA arachidonic acid, EPA eicosapentaenoic acid, Δ15D Δ-15 desaturase, Δ6D Δ-6 desaturase, ELI Δ-6 elongase, Δ9E Δ-9 elongase, Δ8D Δ-8 desaturase, Δ5D Δ-5 desaturase, Δ17D Δ-17 desaturase

Possible Homo sapiens genes, matched automatically to the figure's text: EMD, FOXC1, GLA
